Organism: Bartonella tribocorum (strain DSM 28219 / CCUG 45778 / CIP 105476 / IBS 506)

Sub-pathway: (R)-pantoate from 3-methyl-2-oxobutanoate
Step 1 of 2: 3-methyl-2-oxobutanoate hydroxymethyltransferase, gene panB (BT_0790), UniProt A9IRP2, EC 2.1.2.11
  (6R)-5,10-methylene-5,6,7,8-tetrahydrofolate + 3-methyl-2-oxobutanoate + H2O = 2-dehydropantoate + (6S)-5,6,7,8-tetrahydrofolate [RHEA:11824]
  Cofactors: Mg(2+)
  Location: Cytoplasm
  Function: Catalyzes the reversible reaction in which hydroxymethyl group from 5,10-methylenetetrahydrofolate is transferred onto alpha-ketoisovalerate to form ketopantoate.
  Evidence for the pathway: by sequence model

Sub-pathway: (R)-pantothenate from (R)-pantoate and beta-alanine
Step 1 of 1: Pantothenate synthetase, gene panC (BT_0789), UniProt A9IRN9, EC 6.3.2.1
  (R)-pantoate + beta-alanine + ATP = (R)-pantothenate + AMP + diphosphate + H(+) [RHEA:10912]
  Location: Cytoplasm
  Function: Catalyzes the condensation of pantoate with beta-alanine in an ATP-dependent reaction via a pantoyl-adenylate intermediate.
  Evidence for the pathway: by sequence model

Pathway: (R)-pantothenate biosynthesis (cofactor biosynthesis) in Bartonella tribocorum (strain DSM 28219 / CCUG 45778 / CIP 105476 / IBS 506).
